IMP biosynthesis via de novo pathway in Lactococcus lactis subsp. cremoris (strain MG1363)

Class: Purine metabolism

Sub-pathway: 5-amino-1-(5-phospho-D-ribosyl)imidazole from N(2)-formyl-N(1)-(5-phospho-D-ribosyl)glycinamide
Step 1 of 2: Phosphoribosylformylglycinamidine synthase subunit PurL, gene purL (llmg_0976), UniProt A2RJW3, EC 6.3.5.3
  N(2)-formyl-N(1)-(5-phospho-beta-D-ribosyl)glycinamide + L-glutamine + ATP + H2O = 2-formamido-N(1)-(5-O-phospho-beta-D-ribosyl)acetamidine + L-glutamate + ADP + phosphate + H(+) [RHEA:17129]
  Location: Cytoplasm
  Function: Part of the phosphoribosylformylglycinamidine synthase complex involved in the purines biosynthetic pathway. Catalyzes the ATP-dependent conversion of formylglycinamide ribonucleotide (FGAR) and glutamine to yield formylglycinamidine ribonucleotide (FGAM) and glutamate. The FGAM synthase complex is composed of three subunits. PurQ produces an ammonia molecule by converting glutamine to glutamate. PurL transfers the ammonia molecule to FGAR to form FGAM in an ATP-dependent manner. PurS interacts with PurQ and PurL and is thought to assist in the transfer of the ammonia molecule from PurQ to PurL.
  Evidence for the pathway: by sequence model
Step 2 of 2: Phosphoribosylformylglycinamidine cyclo-ligase, gene purM (llmg_0987), UniProt O68186, EC 6.3.3.1
  2-formamido-N(1)-(5-O-phospho-beta-D-ribosyl)acetamidine + ATP = 5-amino-1-(5-phospho-beta-D-ribosyl)imidazole + ADP + phosphate + H(+) [RHEA:23032]
  Location: Cytoplasm
  Evidence for the pathway: by sequence model

Sub-pathway: 5-formamido-1-(5-phospho-D-ribosyl)imidazole-4-carboxamide from 5-amino-1-(5-phospho-D-ribosyl)imidazole-4-carboxamide (10-formyl THF route)
Step 1 of 1: Bifunctional purine biosynthesis protein PurH, gene purH (llmg_0994), UniProt A2RJY0, EC 2.1.2.3, 3.5.4.10
  (6R)-10-formyltetrahydrofolate + 5-amino-1-(5-phospho-beta-D-ribosyl)imidazole-4-carboxamide = 5-formamido-1-(5-phospho-D-ribosyl)imidazole-4-carboxamide + (6S)-5,6,7,8-tetrahydrofolate [RHEA:22192]
  IMP + H2O = 5-formamido-1-(5-phospho-D-ribosyl)imidazole-4-carboxamide [RHEA:18445]
  Evidence for the pathway: by sequence model

Sub-pathway: IMP from 5-formamido-1-(5-phospho-D-ribosyl)imidazole-4-carboxamide
Step 1 of 1: Bifunctional purine biosynthesis protein PurH, gene purH (llmg_0994), UniProt A2RJY0, EC 2.1.2.3, 3.5.4.10
  (6R)-10-formyltetrahydrofolate + 5-amino-1-(5-phospho-beta-D-ribosyl)imidazole-4-carboxamide = 5-formamido-1-(5-phospho-D-ribosyl)imidazole-4-carboxamide + (6S)-5,6,7,8-tetrahydrofolate [RHEA:22192]
  IMP + H2O = 5-formamido-1-(5-phospho-D-ribosyl)imidazole-4-carboxamide [RHEA:18445]
  Evidence for the pathway: by sequence model
